A lipid-related gene of Mus musculus (LIPID MAPS Proteome Database).

EC Number: 1.1.1.-
Catalytic Activity: An 11-beta-hydroxysteroid + NAD(+) = an 11- oxosteroid + NADH.
Enzyme Regulation: Inhibited by glycyrrhetinic acid, carbenoloxone and 11-alpha-OH-progesterone. {ECO:0000250}.
Function: Catalyzes the conversion of cortisol to the inactive metabolite cortisone. Modulates intracellular glucocorticoid levels, thus protecting the nonselective mineralocorticoid receptor from occupation by glucocorticoids.
Similarity: Belongs to the short-chain dehydrogenases/reductases (SDR) family. {ECO:0000305}.
Subcellular Location: Microsome. Endoplasmic reticulum {ECO:0000305}.
Subunit: Interacts with ligand-free cytoplasmic NR3C2. {ECO:0000250}.
Tissue Specificity: Highly expressed in kidney. Also found in colon and small intestine. Not expressed in the adrenal gland.
KEGG pathways: Aldosterone-regulated sodium reabsorption; Steroid hormone biosynthesis
GO function: 11-beta-hydroxysteroid dehydrogenase [NAD(P)] activity (IEA); NAD binding (IEA); steroid binding (IEA)
GO process: female pregnancy (IEA); glucocorticoid metabolic process (IEA); regulation of blood volume by renal aldosterone (IEA); response to drug (IEA); response to food (IEA); response to glucocorticoid (IEA); response to hypoxia (IEA); response to insulin (IEA)
GO component: endoplasmic reticulum (IEA)
Domains: Glucose/ribitol dehydrogenase; NAD(P)-binding domain; Short-chain dehydrogenase/reductase SDR; Short-chain dehydrogenase/reductase, conserved site

Together, these records describe Hsd11b2, hydroxysteroid 11-beta dehydrogenase 2 (Mus musculus).